PLEKHJ1
Organism: Homo sapiens
Identifier: Q9NW61
Protein name: Pleckstrin homology domain-containing family J member 1

Regulation collected from pathway and interaction resources:
ACVR1 (Activin receptor type-1) acts on PLEKHJ1 [HPRD, PhosphoPoint; PMID 15761153]
TGFBR1 (TGF-beta receptor type-1) acts on PLEKHJ1 [HPRD, PhosphoPoint; PMID 15761153]
AR (Androgen receptor) regulates transcription of PLEKHJ1 [HTRIdb; PMID 20610535]
Binding partners, no direction known: IKBKG [InnateDB, Lit-BM-17; PMID 20098747]; PHETA1 [HINT, HuRI, IntAct; PMID 33961781, 21900206]; PHETA2 [HINT, HuRI, IntAct; PMID 33961781, 32296183]

Intercellular roles and location: intracellular